Organism: Rattus norvegicus (Rat)

Member: 4-hydroxybenzoate polyprenyltransferase, mitochondrial, gene Coq2, UniProt Q499N4, EC 2.5.1.39
  an all-trans-polyprenyl diphosphate + 4-hydroxybenzoate => a 4-hydroxy-3-(all-trans-polyprenyl)benzoate + diphosphate [RHEA:44504] PMID:20526342
  all-trans-decaprenyl diphosphate + 4-hydroxybenzoate => 4-hydroxy-3-(all-trans-decaprenyl)benzoate + diphosphate [RHEA:44564]
  all-trans-nonaprenyl diphosphate + 4-hydroxybenzoate => 4-hydroxy-3-(all-trans-nonaprenyl)benzoate + diphosphate [RHEA:17709] PMID:20526342
  Cofactors: Mg(2+)
  Location: Mitochondrion inner membrane; Multi-pass membrane protein; Matrix side
  Function: Mediates the second step in the final reaction sequence of coenzyme Q (CoQ) biosynthesis (PubMed:20526342). Catalyzes the prenylation of para-hydroxybenzoate (PHB) with an all-trans polyprenyl group (such as all-trans-nonaprenyl diphosphate) (PubMed:20526342). The length of the polyprenyl side chain varies depending on the species, in humans, the side chain is comprised of 10 isoprenyls producing CoQ10 (also known as ubiquinone), whereas rodents predominantly generate CoQ9 (PubMed:20526342). However, this specificity is not complete, human tissues have low amounts of CoQ9 and rodent organs contain some CoQ10 (By similarity). Plays a central role in the biosynthesis of CoQ9 (By similarity). CoQ9 is a vital molecule that transports electrons from mitochondrial respiratory chain complexes (By similarity). CoQs also function as cofactors for uncoupling protein and plays a role as regulator of the extracellularly-induced ceramide-dependent apoptotic pathway (By similarity). Regulates mitochondrial permeability transition pore (mPTP) opening and ROS production (pivotal events in cell death) in a tissue specific manner (PubMed:22387164).
  Evidence for the pathway: curator inference (PMID:20526342)
Member: Ubiquinone biosynthesis O-methyltransferase, mitochondrial, gene Coq3, UniProt Q63159, EC 2.1.1.64, 2.1.1.-, 2.1.1.114
  3,4-dihydroxy-5-(all-trans-decaprenyl)benzoate + S-adenosyl-L-methionine = 4-hydroxy-3-methoxy-5-(all-trans-decaprenyl)benzoate + S-adenosyl-L-homocysteine + H(+) [RHEA:44492]
  a 3-demethylubiquinone + S-adenosyl-L-methionine = a ubiquinone + S-adenosyl-L-homocysteine [RHEA:81215]
  3-demethylubiquinol-10 + S-adenosyl-L-methionine = ubiquinol-10 + S-adenosyl-L-homocysteine + H(+) [RHEA:44412]
  Cofactors: Mg(2+)
  Location: Mitochondrion inner membrane; Peripheral membrane protein; Matrix side
  Function: O-methyltransferase required for two non-consecutive steps during ubiquinone biosynthesis. Catalyzes the 2 O-methylation of 3,4-dihydroxy-5-(all-trans-decaprenyl)benzoic acid into 4-hydroxy-3-methoxy-5-(all-trans-decaprenyl)benzoic acid. Also catalyzes the last step of ubiquinone biosynthesis by mediating methylation of 3-demethylubiquinone into ubiquinone. Also able to mediate the methylation of 3-demethylubiquinol-10 into ubiquinol-10.
  Evidence for the pathway: by sequence model
Member: Ubiquinone biosynthesis protein COQ4 homolog, mitochondrial, gene Coq4, UniProt Q4FZU1, EC 4.1.1.130
  4-hydroxy-3-methoxy-5-(all-trans-decaprenyl)benzoate + H(+) = 2-methoxy-6-(all-trans-decaprenyl)phenol + CO2 [RHEA:81275]
  Cofactors: Zn(2+)
  Location: Mitochondrion inner membrane; Peripheral membrane protein; Matrix side
  Function: Lyase that catalyzes the C1-decarboxylation of 4-hydroxy-3-methoxy-5-(all-trans-decaprenyl)benzoic acid into 2-methoxy-6-(all-trans-decaprenyl)phenol during ubiquinone biosynthesis.
  Evidence for the pathway: by sequence model
Member: 2-methoxy-6-polyprenyl-1,4-benzoquinol methylase, mitochondrial, gene Coq5, UniProt Q4G064, EC 2.1.1.201
  2-methoxy-6-(all-trans-decaprenyl)benzene-1,4-diol + S-adenosyl-L-methionine = 5-methoxy-2-methyl-3-(all-trans-decaprenyl)benzene-1,4-diol + S-adenosyl-L-homocysteine + H(+) [RHEA:44764]
  Location: Mitochondrion inner membrane; Peripheral membrane protein; Matrix side
  Function: Methyltransferase required for the conversion of 2-decaprenyl-6-methoxy-1,4-benzoquinol (DDMQH2) to 2-decaprenyl-3-methyl-6-methoxy-1,4-benzoquinol (DMQH2).
  Evidence for the pathway: by sequence model
Member: Ubiquinone biosynthesis monooxygenase COQ6, mitochondrial, gene Coq6, UniProt Q68FU7, EC 1.14.15.45, 1.14.15.46
  4-hydroxy-3-(all-trans-decaprenyl)benzoate + 2 reduced [2Fe-2S]-[ferredoxin] + O2 + 2 H(+) = 3,4-dihydroxy-5-(all-trans-decaprenyl)benzoate + 2 oxidized [2Fe-2S]-[ferredoxin] + H2O [RHEA:81259]
  2-methoxy-6-(all-trans-decaprenyl)phenol + 2 reduced [2Fe-2S]-[ferredoxin] + O2 + 2 H(+) = 2-methoxy-6-(all-trans-decaprenyl)benzene-1,4-diol + 2 oxidized [2Fe-2S]-[ferredoxin] + H2O [RHEA:81295]
  Cofactors: FAD
  Location: Mitochondrion inner membrane; Peripheral membrane protein; Matrix side. Golgi apparatus. Cell projection
  Evidence for the pathway: by sequence model
Member: NADPH-dependent 3-demethoxyubiquinone 3-hydroxylase, mitochondrial, gene Coq7, UniProt Q63619, EC 1.14.13.253
  a 5-methoxy-2-methyl-3-(all-trans-polyprenyl)benzoquinone + NADH + O2 => a 3-demethylubiquinone + NAD(+) + H2O [RHEA:81211]
  Cofactors: Fe cation
  Location: Mitochondrion inner membrane; Peripheral membrane protein; Matrix side
  Evidence for the pathway: by sequence model
Member: Atypical kinase COQ8A, mitochondrial, gene Coq8a, UniProt Q5BJQ0, EC 2.7.-.-
  Regulation: Autoinhibited by the N-terminal domain, containing the KxGQ motif, that completely occludes the typical substrate binding pocket. Nucleotide-binding relieves inhibition.
  Location: Mitochondrion membrane; Single-pass membrane protein
  Function: Atypical kinase involved in the biosynthesis of coenzyme Q, also named ubiquinone, an essential lipid-soluble electron transporter for aerobic cellular respiration (By similarity). Its substrate specificity is still unclear: may act as a protein kinase that mediates phosphorylation of COQ3 (By similarity). According to other reports, acts as a small molecule kinase, possibly a lipid kinase that phosphorylates a prenyl lipid in the ubiquinone biosynthesis pathway, as suggested by its ability to bind coenzyme Q lipid intermediates (By similarity). However, the small molecule kinase activity was not confirmed by another publication (By similarity). Shows an unusual selectivity for binding ADP over ATP (By similarity).
  Evidence for the pathway: by similarity
Member: Atypical kinase COQ8B, mitochondrial, gene Coq8b, UniProt Q6AY19, EC 2.7.-.-
  Location: Mitochondrion membrane; Single-pass membrane protein. Cytoplasm, cytosol. Cell membrane
  Function: Atypical kinase involved in the biosynthesis of coenzyme Q, also named ubiquinone, an essential lipid-soluble electron transporter for aerobic cellular respiration. Its substrate specificity is still unclear: may act as a protein kinase that mediates phosphorylation of COQ3 (By similarity). According to other reports, acts as a small molecule kinase, possibly a lipid kinase that phosphorylates a prenyl lipid in the ubiquinone biosynthesis pathway, as suggested by its ability to bind coenzyme Q lipid intermediates (By similarity). However, the small molecule kinase activity was not confirmed by another publication. Required for podocyte migration (By similarity).
  Evidence for the pathway: by similarity
Member: Ubiquinone biosynthesis protein COQ9, mitochondrial, gene Coq9, UniProt Q68FT1
  Location: Mitochondrion
  Function: Membrane-associated protein that warps the membrane surface to access and bind aromatic isoprenes with high specificity, including ubiquinone (CoQ) isoprene intermediates and presents them directly to COQ7, therefore facilitating the COQ7-mediated hydroxylase step. Participates in the biosynthesis of coenzyme Q, also named ubiquinone, an essential lipid-soluble electron transporter for aerobic cellular respiration.
  Evidence for the pathway: by similarity
Member: All trans-polyprenyl-diphosphate synthase PDSS2, gene Pdss2, UniProt Q5U2R1, EC 2.5.1.91
  7 isopentenyl diphosphate + (2E,6E)-farnesyl diphosphate => all-trans-decaprenyl diphosphate + 7 diphosphate [RHEA:27802]
  6 isopentenyl diphosphate + (2E,6E)-farnesyl diphosphate => all-trans-nonaprenyl diphosphate + 6 diphosphate [RHEA:55364]
  Location: Mitochondrion
  Evidence for the pathway: by similarity
Member: UbiA prenyltransferase domain-containing protein 1, gene Ubiad1, UniProt D3ZG27, EC 2.5.1.-, 2.5.1.39
  menadiol + (2E,6E,10E)-geranylgeranyl diphosphate => menaquinol-4 + diphosphate [RHEA:74083]
  all-trans-decaprenyl diphosphate + 4-hydroxybenzoate => 4-hydroxy-3-(all-trans-decaprenyl)benzoate + diphosphate [RHEA:44564]
  Location: Endoplasmic reticulum membrane; Multi-pass membrane protein. Golgi apparatus membrane; Multi-pass membrane protein. Mitochondrion membrane; Multi-pass membrane protein
  Evidence for the pathway: by similarity

Pathway: ubiquinone biosynthesis (cofactor biosynthesis) in Rattus norvegicus (Rat).
